Organism: Mus musculus

Receptors in cell-cell communication lists:
1. Gpc3 (Glypican-3): listed by Baccin 2020; most lists have ligand and receptor the other way round; membrane ligand; curators' verdict: correct; PMID 23665349

Ligand: Cd81
Protein name: CD81 antigen